Organism: Homo sapiens
Source: Almen2009, classes

Members (15):
CDHR1, CDHR2, CDHR4, CDHR5, DCHS1, DCHS2, FAT2, FAT4, PCDH11Y, PCDH17, PCDH18, PCDH19, PCDH7, PCDH8, PCDH9

Category: ProtocadherinsOther;StructuralAndAdhesion